MNXR132367: reaction in the MetaNetX namespace

Reaction: epsilon-Hydroxyhexanoyl-L-glutamyl-L-leucyl-2,3-diaminopropionyl-L-valyl-L-aspartyl-D-leucyl-L-leucyl-N-acetylcysteamine thioester = Surfactin containing Dap(3)/epsilon-Hydroxyhexanoyl fatty acid + N-acetylcysteamine + H2O
Not balanced or not checked.
Compounds:
- epsilon-Hydroxyhexanoyl-L-glutamyl-L-leucyl-2,3-diaminopropionyl-L-valyl-L-aspartyl-D-leucyl-L-leucyl-N-acetylcysteamine thioester (MNXM164762; sabiorkM:29473)
- Surfactin containing Dap(3)/epsilon-Hydroxyhexanoyl fatty acid (MNXM169182; sabiorkM:29472)
- N-acetylcysteamine (MNXM63546; chebi:74410), C4H9NOS, charge 0, SMILES CC(=O)NCCS
- H2O (WATER; mnx:WATER), H2O, charge 0, SMILES [H]O[H]
EC numbers: 3.1.2

The same reaction in each source database:
- SABIO-RK 13823: epsilon-Hydroxyhexanoyl-L-glutamyl-L-leucyl-2,3-diaminopropionyl-L-valyl-L-aspartyl-D-leucyl-L-leucyl-N-acetylcysteamine thioester = H2O + N-Acetylcysteamine + Surfactin containing Dap(3)/epsilon-Hydroxyhexanoyl fatty acid
